IFN-gamma pathway
Signed pathway graph from NCI-PID. Organism: Homo sapiens.

- GTP activates or gives rise to (+) GDP; Rap1/GTP
- RAP1/GDP activates or gives rise to (+) GDP; Rap1/GTP
- TCPTP p45 activates or gives rise to (+) STAT1 (dimer)
- ERK1-2 activates or gives rise to (+) ERK1-2-active
- IL1B activates or gives rise to (+) IL1 beta fragment
- PI-4-5-P2 activates or gives rise to (+) PI-3-4-5-P3
- STAT3 (dimer) suppresses (-) apoptosis (process)
- positive regulation of NF-kappaB transcription factor activity activates transcription of (+) IRF1
- IFN-gamma/IFN-gammaR/JAK1/JAK1/JAK2/JAK2 is a complex of SHP2, IFN-gammaR/JAK1/JAK1/JAK2/JAK2, IFN-gamma (dimer)
- IFN-gamma/IFN-gammaR/JAK1/JAK1/JAK2/JAK2 activates or gives rise to (+) PI3K; Ca2+; STAT1; MEKK1; MAP3K11; SHP2; CBL
- CBL/CRKL/C3G is a complex of CRKL/C3G, CBL
- CBL/CRKL/C3G activates or gives rise to (+) Rap1/GTP
- MAP3K11 activates or gives rise to (+) CEBPB
- MEKK1 activates or gives rise to (+) MAP2K1
- MAP2K1 activates or gives rise to (+) ERK1-2-active
- IFN-gamma/IFN-gammaR/JAK1/JAK1/JAK2/JAK2  /TCPTP is a complex of TCPTP p45, IFN-gamma/IFN-gammaR/JAK1/JAK1/JAK2/JAK2
- CaM/Ca2+ is a complex of CALM1, Ca2+
- CaM/Ca2+/CAMKII is a complex of IFN-gamma/IFN-gammaR/JAK1/JAK1/JAK2/JAK2, CAMKII family, CaM/Ca2+
- CaM/Ca2+/CAMKII activates or gives rise to (+) STAT1 (dimer)
- PI3K activates or gives rise to (+) PI-3-4-5-P3; PKC delta; AKT1
- PKC delta activates or gives rise to (+) STAT1 (dimer)
- STAT1 (dimer) is a complex of STAT1
- STAT1 (dimer) activates or gives rise to (+) ERK1-2-active; STAT1 (dimer)
- STAT1 (dimer) activates transcription of (+) CASP1; SMAD7
- STAT1 (dimer) promotes (+) antigen processing and presentation of peptide antigen via MHC class II (process); antigen processing and presentation of peptide antigen via MHC class I (process); Antibacterial Response (process); Immunoregulation (process); negative regulation of cell growth (process); Antiviral Response (process); apoptosis (process)
- STAT1 (dimer)/SHP2 is a complex of SHP2, STAT1 (dimer)
- STAT1 (dimer)/Cbp/p300 is a complex of Cbp/p300, STAT1 (dimer)
- STAT1 (dimer)/Cbp/p300 activates transcription of (+) IRF1
- IRF1 activates transcription of (+) SOCS1
- STAT1 (dimer)/PIAS1 is a complex of PIAS1, STAT1 (dimer)
- STAT1 (dimer)/PIAS1 suppresses (-) Antibacterial Response (process); Antiviral Response (process)
- STAT1 (dimer)/PIASy is a complex of PIAS4, STAT1 (dimer)
- STAT1 (dimer)/PIASy represses transcription of (-) SOCS1
- IFN-gamma/IFN-gammaR/JAK1/JAK1/JAK2/JAK2/SOCS1 is a complex of SOCS1, IFN-gamma/IFN-gammaR/JAK1/JAK1/JAK2/JAK2
- IFN-gamma/IFN-gammaR/JAK1/JAK1/JAK2/JAK2/SOCS1 promotes (+) proteasomal ubiquitin-dependent protein catabolic process (process)
- Caspase 1 (tetramer) is a complex of CASP1
- Caspase 1 (tetramer) activates or gives rise to (+) IL1 beta fragment
- ERK1-2-active activates or gives rise to (+) CEBPB
- CEBPB activates transcription of (+) DAPK1
- DAPK1 promotes (+) apoptosis (process)
- CEBPB/PTGES2/Cbp/p300 is a complex of Cbp/p300, PTGES2, CEBPB
- CEBPB/PTGES2/Cbp/p300 activates transcription of (+) IRF9
- PI-3-4-5-P3 activates or gives rise to (+) AKT1
- AKT1 activates or gives rise to (+) FRAP1

Genes (24): AKT1, CALM1, CASP1, CBL, CEBPB, CRKL, DAPK1, IL1B, IRF1, IRF9, JAK1, JAK2, MAP2K1, MAP3K1, MAP3K11, MTOR, PIAS1, PIAS4, PTGES2, PTPN11, SMAD7, SOCS1, STAT1, STAT3